Pathway: phosphatidylethanolamine biosynthesis
Organism: Escherichia coli O7:K1 (strain IAI39 / ExPEC)

Class: Phospholipid metabolism

Sub-pathway: phosphatidylethanolamine from CDP-diacylglycerol
Step 2 of 2: Phosphatidylserine decarboxylase proenzyme, gene psd (ECIAI39_4625), UniProt B7NTL9, EC 4.1.1.65
  a 1,2-diacyl-sn-glycero-3-phospho-L-serine + H(+) = a 1,2-diacyl-sn-glycero-3-phosphoethanolamine + CO2 [RHEA:20828]
  Cofactors: pyruvate
  Location: Cell membrane; Peripheral membrane protein
  Function: Catalyzes the formation of phosphatidylethanolamine (PtdEtn) from phosphatidylserine (PtdSer).
  Evidence for the pathway: by sequence model
